# LGALS2
Organism: Homo sapiens

Complexes listed under this subunit:
1. Galectin-2 complex: LGALS2 x2 [ComplexPortal, PDB; PMID 14755292, 25097826; PDB:5dg1, PDB:1hlc, PDB:5dg2, PDB:5ews]